Reaction: L-aspartate (MNXM1364497) + NAD(P) (MNXM137) + H2O (WATER) = NAD(P)H (MNXM162231) + oxaloacetate (MNXM46) + NH4(+) (MNXM729302)
Not balanced or not checked.
Compounds:
- L-aspartate (MNXM1364497; chebi:29991), C4H6NO4, charge -1, SMILES [NH3+][C@@H](CC(=O)[O-])C(=O)[O-]
- NAD(P) (MNXM137; metacycM:NAD-P-OR-NOP), C21H25N7O14P2*, charge -1, SMILES [*]O[C@@H]1[C@H](O)[C@@H](COP(=O)([O-])OP(=O)([O-])OC[C@H]2O[C@@H]([N+]3=CC=CC(C(N)=O)=C3)[C@H](O)[C@@H]2O)O[C@H]1N1C=NC2=C(N)N=CN=C21
- H2O (WATER; mnx:WATER), H2O, charge 0, SMILES [H]O[H]
- NAD(P)H (MNXM162231; metacycM:NADH-P-OR-NOP), C21H26N7O14P2*, charge -2, SMILES [*]O[C@@H]1[C@H](O)[C@@H](COP(=O)([O-])OP(=O)([O-])OC[C@H]2O[C@@H](N3C=CCC(C(N)=O)=C3)[C@H](O)[C@@H]2O)O[C@H]1N1C=NC2=C1N=CN=C2N
- oxaloacetate (MNXM46; chebi:16452), C4H2O5, charge -2, SMILES O=C([O-])CC(=O)C(=O)[O-]
- NH4(+) (MNXM729302; chebi:28938), H4N, charge 1, SMILES [H][N+]([H])([H])[H]

The same reaction in each source database:
- MetaCyc: L-aspartate + H2O + NAD(P)+ <=> oxaloacetate + ammonium + NAD(P)H + H+
- ModelSEED: H2O + L-Aspartate + NAD-P-OR-NOP = NH3 + Oxaloacetate + H+ + NADH-P-OR-NOP
- ModelSEED: H2O + L-Aspartate + NAD-P-OR-NOP = Oxaloacetate + H+ + NH4+ + NADH-P-OR-NOP

Names: NADH2-dependent aspartate dehydrogenase; 1.4.1.21-RXN.c; L-aspartate:NAD(P)+ oxidoreductase (deaminating); NAD-dependent aspartate dehydrogenase; NADP+-dependent aspartate dehydrogenase; aspartate dehydrogenase
EC numbers: 1.4.1.21 (aspartate dehydrogenase)
Source identifiers: MetaCyc 1.4.1.21-RXN, ModelSEED rxn17240, ModelSEED rxn45323
MetaNetX MNXR114980
